3-Oxo-OPC8-CoA (cpd15046) in ModelSEED biochemistry

formula C39H58N7O19P3S, charge -4, mass 1054.0; SMILES CC/C=C\C[C@@H]1C(=O)CC[C@@H]1CCCCCC(=O)CC(=O)SCCNC(=O)CCNC(=O)[C@H](O)C(C)(C)COP(=O)([O-])OP(=O)([O-])OC[C@H]1O[C@@H](n2cnc3c(N)ncnc32)[C@H](O)[C@@H]1OP(=O)([O-])[O-]; InChIKey YYCCMACTOAJGGW-OZVHGMPNSA-J

KEGG C16330

Formed in:
- NAD + 3-Hydroxy-OPC8-CoA <=> NADH + H+ + 3-Oxo-OPC8-CoA (rxn07680, EC 1.1.1.211, 1.1.1.35)
- Acetyl-CoA + OPC6-CoA <=> CoA + 3-Oxo-OPC8-CoA (rxn07681, EC 2.3.1.16)